# Osavampator (USAN/INN)
KEGG drug D13050

## Properties
  Formula: C19H23N3O3S
  Exact mass: 373.1460
  Mol weight: 373.47

## Efficacy
  Antidepressant, AMPA receptor positive allosteric modulator

## Pathways of the targets
  Neuroactive ligand-receptor interaction (hsa04080)
  Glutamatergic synapse (hsa04724)
  Dopaminergic synapse (hsa04728)

## Class
  Neuropsychiatric agent
  DG03344  AMPA receptor modulator

## Classification
  Drug groups > Neuropsychiatric agent > DG03344  AMPA receptor modulator
  Target-based classification of drugs > Ion channels > Ligand-gated ion channels > Glutamate (ionotropic), non-NMDA > GRIA

## Comment
  Treatment of major depressive disorder

## Cross-references
  PubChem: 505917323
